2 reactions in ModelSEED biochemistry, ordered through shared intermediates.

1. L-Arabinans <=> 1-5-L-Arabinooligosaccharides
  unnamed reaction, rxn47786
2. 1-5-L-Arabinooligosaccharides <=> alpha-L-Arabinose
  unnamed reaction, rxn46038

The MetaCyc pathway above is L-arabinan degradation.
Classes: Glycan Degradation; Polysaccharide Degradation; Polymeric Compound Degradation; Glycan Pathways; Carbohydrate Degradation; Degradation/Utilization/Assimilation